Text mining of the figure suggests these Homo sapiens genes: AVPR2, TCF21, CORO7, B3GNT2, CYP2B6

Caption: A simplified lignan biosynthesis pathway in sesame showing the route of synthesis of (+)- sesamin, (+)- sesamolin, and (+)- sesaminol. CYP81Q1 and CYP92B14 triggered the biosynthesis of (+)- sesamin, (+)- sesamolin and (+)- sesaminol, while UTG71A9, UGT94D1, UGT94AA2, and UGT94AG1 are suggested to catalyze the synthesis of (+)- sesaminol monoglucoside, (+)-sesaminol 2-O-β-D-glucosyl (1 2)-O-β-D-glucoside, (+)-sesaminol 2-O-β-D-glucosyl (1 6)-O-β-D-glucoside, and (+)-sesaminol triglucoside. The target step in the present study is marked by a yellow rectangle. The pathway is adapted from Ono et al. [].
Paper: Characterization of Peroxidase and Laccase Gene Families and In Silico Identification of Potential Genes Involved in Upstream Steps of Lignan Formation in Sesame. Yedomon Ange Bovys Zoclanclounon, et al. Life (Basel). 2022 Aug;12(8):1200. PMC9410177, F1
Pathway figure: Characterization of Peroxidase and Laccase Gene Families and In Silico Identification of Potential Genes Involved in Upstream Steps of Lignan Formation in Sesame
